Organism: Homo sapiens
Source: HGNC, mainclass

Members (6):
- SLC27A1, SLC27A2, SLC27A3, SLC27A4, SLC27A5, SLC27A6

Category: Solute carrier family 27